MNXR179272: 1.14.13.93-RXN

Reaction: NADP(+) + (+)-8'-hydroxyabscisate = 2-cis-(+)-abscisate + O2 + NADPH
Not balanced or not checked.
Compounds:
- NADP(+) (MNXM5; chebi:58349), C21H25N7O17P3, charge -3, SMILES NC(=O)C1=CC=C[N+]([C@@H]2O[C@H](COP(=O)([O-])OP(=O)([O-])OC[C@H]3O[C@@H](N4C=NC5=C4N=CN=C5N)[C@H](OP(=O)([O-])[O-])[C@@H]3O)[C@@H](O)[C@H]2O)=C1
- (+)-8'-hydroxyabscisate (MNXM733869; chebi:58490), C15H19O5, charge -1, SMILES CC1=CC(=O)C[C@](C)(CO)[C@@]1(O)/C=C/C(C)=C\C(=O)[O-]
- 2-cis-(+)-abscisate (MNXM725931; chebi:37569), C15H19O4, charge -1, SMILES CC1=CC(=O)CC(C)(C)[C@@]1(O)/C=C/C(C)=C\C(=O)[O-]
- O2 (MNXM735438; chebi:15379), O2, charge 0, SMILES O=O
- NADPH (MNXM738702; chebi:57783), C21H26N7O17P3, charge -4, SMILES NC(=O)C1=CN([C@@H]2O[C@H](COP(=O)([O-])OP(=O)([O-])OC[C@H]3O[C@@H](N4C=NC5=C4N=CN=C5N)[C@H](OP(=O)([O-])[O-])[C@@H]3O)[C@@H](O)[C@H]2O)C=CC1
EC numbers: 1.14.13.93 (Transferred entry: 1.14.14.137)

The same reaction in each source database:
- ModelSEED rxn30561 (1.14.13.93-RXN; reac_15): NADPH + O2 + (-)-ABA = NADP + 8'-Hydroxyabscisate
